Cytogenomic profiling of breast cancer brain metastases reveals potential for repurposing targeted therapeutics
Cytogenomic profiling of breast cancer brain metastases reveals potential for repurposing targeted therapeutics. Aliccia Bollig-Fischer, et al. Oncotarget. 2015 Jun 10;6(16):14614-14624. PMC4546491, F2

The figure is the output of Ingenuity Systems pathway analysis (IPA) tool. Genes included in the analysis demonstrated ≥0.8 log2 ratio in at least one specimen of 10. Intensity of color reflects relative amplitude of copy number gain detected, where darkest red indicates highest amplitude (the copy number log2 ratio data for genes here are in ). The orange Rx symbol points to those genes where targeted inhibitory drugs are available.

Text mining of the figure suggests these Homo sapiens genes: FGFR1, NTRK1, GNAS, DVL1, SOX2, SALL4
